Pathway: CTP biosynthesis via salvage pathway
Organism: Bacillus subtilis (strain 168)

Class: Pyrimidine metabolism

Sub-pathway: CTP from cytidine
Step 1 of 3: Uridine kinase, gene udk (BSU27330), UniProt O32033, EC 2.7.1.48
  uridine + ATP = UMP + ADP + H(+) [RHEA:16825]
  cytidine + ATP = CMP + ADP + H(+) [RHEA:24674]
  Location: Cytoplasm
